LPS lipid A biosynthesis in Shewanella baltica (strain OS195)

Class: Bacterial outer membrane biogenesis

Member: Bifunctional protein GlmU, gene glmU (Sbal195_4505), UniProt A9KX04, EC 2.7.7.23, 2.3.1.157
  alpha-D-glucosamine 1-phosphate + acetyl-CoA = N-acetyl-alpha-D-glucosamine 1-phosphate + CoA + H(+) [RHEA:13725]
  N-acetyl-alpha-D-glucosamine 1-phosphate + UTP + H(+) = UDP-N-acetyl-alpha-D-glucosamine + diphosphate [RHEA:13509]
  Cofactors: Mg(2+)
  Location: Cytoplasm
  Evidence for the pathway: by sequence model
